# UBX domain-containing protein 7
KEGG ortholog K24350
Symbol: UBXN7

## Functional classification
* KEGG Orthology (KO) > Brite Hierarchies > Protein families: genetic information processing > Ubiquitin system
* Ubiquitin system > Ubiquitin ligases (E3) > Multi subunit type E3 > Multi subunit type E3 associated proteins

## Genes in model organisms
* Homo sapiens (human): UBXN7
* Mus musculus (house mouse): Ubxn7
* Drosophila melanogaster (fruit fly): CG8892
* Saccharomyces cerevisiae (budding yeast): UBX5
* Arabidopsis thaliana (thale cress): AT1G14570
* Danio rerio (zebrafish): ubxn7
* Schizosaccharomyces pombe (fission yeast): ubx2
* Oryza sativa japonica (Japanese rice): 4337356

## References
* Bandau S et al. UBXN7 docks on neddylated cullin complexes using its UIM motif and causes HIF1alpha accumulation. BMC Biol 10:36 (2012) doi:10.1186/1741-7007-10-36
